MNXR123699: reaction in the MetaNetX namespace

Reaction: ethanol (MNXM1108092) + a reduced flavin (MNXM728238) + O2 (MNXM735438) = an oxidized flavin (MNXM729100) + acetaldehyde (MNXM75) + 2 H2O (WATER)
Not balanced or not checked.
EC numbers: 1.14.14

The same reaction in each source database:
- MetaCyc RXN66-2: ethanol + dioxygen + a reduced [NADPH-hemoprotein reductase] => acetaldehyde + 2 H2O + an oxidized [NADPH-hemoprotein reductase]
